NADH:asparagusate oxidoreductase
KEGG reaction R03761

Equation
Asparagusate + NADH + H+ <=> 3-Sulfanyl-2-(sulfanylmethyl)propanoate + NAD+

Compounds
- NAD+ (C00003, C21H28N7O14P2)
- NADH (C00004, C21H29N7O14P2)
- H+ (C00080, H)
- Asparagusate (C01892, C4H6O2S2)
- 3-Sulfanyl-2-(sulfanylmethyl)propanoate (C04371, C4H8O2S2)

Substrate-product pairs
- NAD+ / NADH (RC00001)
- Asparagusate / 3-Sulfanyl-2-(sulfanylmethyl)propanoate (RC00013)

Enzymes
- asparagusate reductase (EC 1.8.1.11)

Cross-references
- RHEA: 14884
